Organism: Homo sapiens
Source: DisGeNet, disease

Members (9):
1. CFC1, GATA6, GDF1, NKX2-5, NKX2-6, PLXND1, SEMA3C, TBX1, ZFPM2

Category: Truncus Arteriosus, Persistent